A human disease entry

Genes:
(FTDALS1) C9orf72 (C9orf72-SMCR8 complex subunit)
(FTDALS2) CHCHD10 (coiled-coil-helix-coiled-coil-helix domain containing 10)
(FTDALS3) SQSTM1 (sequestosome 1)
(FTDALS4) TBK1 (TANK binding kinase 1)
(FTDALS5) CCNF (cyclin F)
(FTDALS6) VCP (valosin containing protein)
(FTDALS7) CHMP2B (charged multivesicular body protein 2B)
(FTDALS8) CYLD (CYLD lysine 63 deubiquitinase)

Pathways:
Amyotrophic lateral sclerosis (hsa05014)
Autophagy - animal (hsa04140)
Necroptosis (hsa04217)
Mitophagy - animal (hsa04137)

Networks:
DNA replication (nt06509)
Necroptosis (nt06527)
Autophagy (nt06532)
Mitophagy (nt06536)

This disease is Frontotemporal dementia and amyotrophic lateral sclerosis.
KEGG disease H02342
Category: Nervous system disease

Frontotemporal dementia (FTD) and amyotrophic lateral sclerosis (ALS) are genetically heterogeneous disorders. Mutations in the several genes and a repeat expansion in the C9orf72 gene have been reported to be associated with both diseases (FTDALS). Genes linked to both diseases may converge into a common pathogenetic pathway, explaining the overlap of clinical symptoms.

Parent group:
Amyotrophic lateral sclerosis (ALS)
Frontotemporal lobar degeneration

Classification:
Human diseases in ICD-11 classification > 08 Diseases of the nervous system > Motor neuron diseases or related disorders > 8B60  Motor neuron disease
Pathway-based classification of diseases > Replication, repair and transcription > nt06509  DNA replication
Pathway-based classification of diseases > Cellular process > nt06532  Autophagy
Pathway-based classification of diseases > Cellular process > nt06536  Mitophagy
Pathway-based classification of diseases > Cellular process > nt06527  Necroptosis

Cross-references:
ICD-11: 8B60.5
MeSH: C566288
OMIM: 105550 615911 616437 616439 619141 619132 613954 600795

References:
Mori K et al. The C9orf72 GGGGCC repeat is translated into aggregating dipeptide-repeat proteins in FTLD/ALS. Science 339:1335-8 (2013) PMID:23393093 [C9orf72]
Bannwarth S et al. A mitochondrial origin for frontotemporal dementia and amyotrophic lateral sclerosis through CHCHD10 involvement. Brain 137:2329-45 (2014) PMID:24934289 [CHCHD10]
Rubino E et al. SQSTM1 mutations in frontotemporal lobar degeneration and amyotrophic lateral sclerosis. Neurology 79:1556-62 (2012) PMID:22972638 [SQSTM1]
Freischmidt A et al. Haploinsufficiency of TBK1 causes familial ALS and fronto-temporal dementia. Nat Neurosci 18:631-6 (2015) PMID:25803835 [TBK1]
Williams KL et al. CCNF mutations in amyotrophic lateral sclerosis and frontotemporal dementia. Nat Commun 7:11253 (2016) PMID:27080313 [CCNF]
Johnson JO et al. Exome sequencing reveals VCP mutations as a cause of familial ALS. Neuron 68:857-64 (2010) PMID:21145000 [VCP]
Parkinson N et al. ALS phenotypes with mutations in CHMP2B (charged multivesicular body protein 2B). Neurology 67:1074-7 (2006) PMID:16807408 [CHMP2B]
Dobson-Stone C et al. CYLD is a causative gene for frontotemporal dementia - amyotrophic lateral sclerosis. Brain 143:783-799 (2020) PMID:32185393 [CYLD]
